Reaction: Phosphatidylcholine(20:5(5Z,8Z,11Z,14Z,17Z)/18:3(9Z,12Z,15Z)) (MNXM1093800) + 2 NADH (MNXM10) + 2 Ferricytochrome b5 (MNXM726596) + O2 (MNXM735438) = Phosphatidylcholine(20:5(5Z,8Z,11Z,14Z,17Z)/18:4(6Z,9Z,12Z,15Z)) (MNXM1093802) + 2 Ferrocytochrome b5 (MNXM726614) + 2 NAD(+) (MNXM8) + 2 H2O (WATER)
Not balanced or not checked.
Compounds:
- Phosphatidylcholine(20:5(5Z,8Z,11Z,14Z,17Z)/18:3(9Z,12Z,15Z)) (MNXM1093800; biggM:pc205n3183n3)
- NADH (MNXM10; chebi:57945), C21H27N7O14P2, charge -2, SMILES NC(=O)C1=CN([C@@H]2O[C@H](COP(=O)([O-])OP(=O)([O-])OC[C@H]3O[C@@H](N4C=NC5=C4N=CN=C5N)[C@H](O)[C@@H]3O)[C@@H](O)[C@H]2O)C=CC1
- Ferricytochrome b5 (MNXM726596; biggM:ficytb5)
- O2 (MNXM735438; chebi:15379), O2, charge 0, SMILES O=O
- Phosphatidylcholine(20:5(5Z,8Z,11Z,14Z,17Z)/18:4(6Z,9Z,12Z,15Z)) (MNXM1093802; biggM:pc205n3184n3)
- Ferrocytochrome b5 (MNXM726614; biggM:focytb5)
- NAD(+) (MNXM8; chebi:57540), C21H26N7O14P2, charge -1, SMILES NC(=O)C1=CC=C[N+]([C@@H]2O[C@H](COP(=O)([O-])OP(=O)([O-])OC[C@H]3O[C@@H](N4C=NC5=C4N=CN=C5N)[C@H](O)[C@@H]3O)[C@@H](O)[C@H]2O)=C1
- H2O (WATER; mnx:WATER), H2O, charge 0, SMILES [H]O[H]

The same reaction in each source database:
- BiGG: 2 H2O H2O + 2 Nicotinamide adenine dinucleotide + 2 Ferrocytochrome b5 + Phosphatidylcholine(20:5(5Z,8Z,11Z,14Z,17Z)/18:4(6Z,9Z,12Z,15Z)) = 2 Nicotinamide adenine dinucleotide - reduced + O2 O2 + 2 Ferricytochrome b5 + Phosphatidylcholine(20:5(5Z,8Z,11Z,14Z,17Z)/18:3(9Z,12Z,15Z))

Names: Delta-6 desaturase (20:5(5Z,8Z,11Z,14Z,17Z)/18:4(6Z,9Z,12Z,15Z))(PC sn-2)

Source identifiers: BiGG PCD6DS_EPA_STA_sn2_c
MetaNetX MNXR160356
